Pathway figure: ERK signaling pathway controls T-cell activation and anergy
Paper: K-RAS GTPase- and B-RAF kinase–mediated T-cell tolerance defects in rheumatoid arthritis. Karnail Singh, et al. Proc Natl Acad Sci U S A. 2012 Jun 19;109(25):E1629-E1637. PMC3382540, F1
Automatic matches of the figure's words to Homo sapiens gene names (unchecked): CD4, CD28, ZAP70

Caption: The ERK signaling pathway controls T-cell activation and anergy. The diagram illustrates the activation of the ERK pathway after T-cell receptor activation. Increased cytoplasmic concentrations of K-RAS and B-RAF, as seen in T cells from patients with RA, increase the activation of the ERK pathway and alleviate the need for CD28-mediated co-stimulation. Increased ERK activity prevents the induction of anergy by preventing SHP-1 recruitment to the T-cell receptor signaling complex, sustains T-cell receptor signaling, and may contribute to the autoreactivity to citrullinated self-antigens characteristic of RA.
